MNXR105868: Y+LAT2 Utilized transport

Reaction: L-leucine [side 1] + L-lysine [side 2] + Na(+) [side 1] = L-leucine [side 2] + L-lysine [side 1] + Na(+) [side 2]
Mass and charge balanced. Transport between compartments.
Compounds:
- L-leucine (MNXM1106761; chebi:57427), C6H13NO2, charge 0, SMILES CC(C)C[C@H]([NH3+])C(=O)[O-]
- L-lysine (MNXM1364268; chebi:32551), C6H15N2O2, charge 1, SMILES [NH3+]CCCC[C@H]([NH3+])C(=O)[O-]
- Na(+) (MNXM27; chebi:29101), Na, charge 1, SMILES [Na+]

The same reaction in each source database:
- BiGG r1957 (Y+LAT2 Utilized transport): L-Leucine [cytosol] + Sodium [cytosol] + L-Lysine [extracellular] = L-Lysine [cytosol] + L-Leucine [extracellular] + Sodium [extracellular]
- Rhea 74971: L-lysine(in) + L-leucine(out) + Na(+)(out) = L-lysine(out) + L-leucine(in) + Na(+)(in)
- VMH r1957: Sodium [extracellular] + L-lysine [cytosol] + L-leucine [extracellular] => Sodium [cytosol] + L-lysine [extracellular] + L-leucine [cytosol]
